# Zur regulon

Organism: Arthrobacter sp. FB24
Source: RegPrecise 3
Regulator type: Transcription factor
Regulation mode: repressor
Size: 6 genes in 3 operons
Method: comparative genomics reconstruction; positions are relative to the first gene's start codon

Regulated operons:
- yciC-rpmJ2. Site: AAATGAGAATGATTCTCATAT at -2 (score 5.7). Genes: yciC (Arth_3252): Putative metal chaperone, involved in Zn homeostasis, GTPase of COG0523 family; rpmJ2 (Arth_3254): LSU ribosomal protein L36p.
- znuA-znuC-znuB. Sites: AAATAGGAATGATTCCTATTT at -98 (score 4.4); TAATGCTCCTGATTCTCATGT at -55 (score 4.5). Genes: znuA (Arth_2641): Zinc ABC transporter, periplasmic-binding protein ZnuA; znuC (Arth_2640): Zinc ABC transporter, ATP-binding protein ZnuC; znuB (Arth_2639): Zinc ABC transporter, inner membrane permease protein ZnuB.
- AAur_1965. Site: TAATGAGAATGACTATCATTT at -26 (score 5.8). Genes: AAur_1965 (Arth_4108): WD40/YVTN repeat-like-containing domain.

Biological process: Zinc homeostasis
Effector: Zinc ion, (Zn2+)
Regulator family: FUR
Regulator locus tag: Arth_2638
Regulog: Zur - Micrococcineae
